PTPRZ1
Type: protein
Organism: Homo sapiens
Identifier: P23471
Protein name: Receptor-type tyrosine-protein phosphatase zeta

Curated causal relations that act on it:
- EPAS1 (Endothelial PAS domain-containing protein 1) increases the expression of PTPRZ1 by transcriptional regulation (indirect).
  Evidence (PMID 15833863; Homo sapiens, HEK-293 cell): A second hypoxia-responsive factor, HIF-2, can activate many of the same genes as HIF-1. Ten genes were preferentially activated by HIF-2alpha, including two (CACNA1A and PTPRZ1) implicated in neurologic diseases.
- MDK (Midkine) down-regulates the activity of PTPRZ1 by binding.
  Evidence (PMID 41570933; Homo sapiens): PTPζ, also known as RPTPβ/ζ, is a chondroitin sulfate-modified transmembrane phosphatase prominently expressed in the central nervous system and gliomas. MDK binding to PTPζ inhibits its phosphatase activity, leading to hyperphosphorylation of downstream oncogenic proteins (e.g., β-catenin, Fyn), which promotes cell survival and migration. This mechanism is particularly relevant in GBM and neural crest-derived tumors